MNXR135293: CDPribitol:poly(ribitol phosphate) ribitolphosphotransferase

Reaction: CDP-L-ribitol = CMP
Not balanced or not checked.
EC numbers: 2.7.8.14 (CDP-ribitol ribitolphosphotransferase)

The same reaction in each source database:
- ModelSEED rxn06583 (CDPribitol:poly(ribitol phosphate) ribitolphosphotransferase; CDP-ribitol ribitolphosphotransferase; CDP-ribitol:poly(ribitol phosphate) ribitolphosphotransferase; R04083; poly(ribitol phosphate) synthetase; polyribitol phosphate polymerase; polyribitol phosphate synthetase; teichoate synthase; teichoate synthetase; teichoic-acid synthase): CDP-ribitol = CMP
